SLMAP (sarcolemma associated protein)
Signalling relations curated in SPIKE. Organism: Homo sapiens.

Interacts with: STK24 (IP) [PMID 17353931]; TIMM50 (IP) [PMID 17353931]